Fragrance in Pandanus amaryllifolius Roxb. Despite the Presence of a Betaine Aldehyde Dehydrogenase 2
Fragrance in Pandanus amaryllifolius Roxb. Despite the Presence of a Betaine Aldehyde Dehydrogenase 2. Vacha Bhatt, et al. Int J Mol Sci. 2021 Jul;22(13):6968. PMC8269274, F8

Proposed 2AP biosynthetic pathway in P. amaryllifolius, highlighting enzymes used in biosynthesis of 2AP in P. amaryllifolius.P5CS: Δ1-pyrroline-5-carboxylate synthetase; P5CR: Δ1-pyrroline-5-carboxylate reductase; ProDH: proline dehydrogenase.
